# Foxg1 (forkhead box G1)

Organism: Mus musculus
Source: PhosphoSitePlus regulatory sites

Modified sites with a known effect (1):
- T271 phosphorylation: KLRRRSTtSRAKLAF | function: intracellular localization | process: apoptosis, inhibited; transcription, induced | PMID 21228151; 26523971

Protein type: DNA-binding; Nuclear receptor co-regulator; Transcription factor
UniProt: Q60987
